A tailoring enzyme of natural product biosynthesis.

Cofactors: FAD

Reaction 1: halogenation. Regiospecific chlorination of the anthraquinone dermolutein to form chlorodermolutein
  COc1cc(O)cc2c1C(=O)c1c(cc(C)c(C(=O)O)c1O)C2=O => COc1cc(O)c(Cl)c2c1C(=O)c1c(cc(C)c(C(=O)O)c1O)C2=O (Regiospecific chlorination of the anthraquinone dermolutein to form 5-chlorodermolutein)
  reaction SMARTS: [#6]-[#6]1:[#6](-[#6](-[#8])=[#8]):[#6](-[#8]):[#6]2-[#6](-[#6]3:[#6](-[#6](=[#8])-[#6]:2:[#6]:1):[#6]:[#6](-[#8]):[#6]:[#6]:3-[#8]-[#6])=[#8]>>[#6]-[#6]1:[#6](-[#6](-[#8])=[#8]):[#6](-[#8]):[#6]2-[#6](-[#6]3:[#6](-[#6](=[#8])-[#6]:2:[#6]:1):[#6](-[Cl]):[#6](-[#8]):[#6]:[#6]:3-[#8]-[#6])=[#8]
  evidence: Heterologous expression; doi:10.1016/j.ijbiomac.2026.154764

References: doi:10.1016/j.ijbiomac.2026.154764

The enzyme is CsHAL2, FAD dependent halogenase (MITE MITE0000559; genpept YGB79289.1).